Regulon: NtrC regulon
Species: Moritella sp. PE36
Database: RegPrecise 3
Biological process: Nitrogen assimilation
Effector: Phosphorylated NtrB, signal histidine kinase
Regulator family: Fis
Regulator locus tag: PE36_16019
Regulog: NtrC - Psychromonadaceae/Aeromonadales
Regulator type: Transcription factor
Regulation mode: activator (repressor)
Size: 5 genes in 3 operons
Method: comparative genomics reconstruction; positions are relative to the first gene's start codon

Regulated operons:
- glnK-amtB. Site: CGCACTGTTTTGGTGCT at -143 (score 5). Genes: glnK (PE36_23757): Nitrogen regulatory protein P-II; amtB (PE36_23752): Ammonium transporter.
- ntrB-ntrC. Site: AGCACCAAATTGGTGCG at -60 (score 5.6). Genes: ntrB (PE36_16024): Nitrogen regulation protein NR(II) (EC 2.7.3.-); ntrC (PE36_16019): Nitrogen regulation protein NR(I), Fis family.
- glnA. Site: CGCACCACTATGGTGCA at -195 (score 5.5). Genes: glnA (PE36_16034): Glutamine synthetase type I (EC 6.3.1.2).
